MNXR146061: Phenylitaconyl-CoA hydratase

Reaction: (Hydroxymethylphenyl)succinyl-CoA (MNXM734596) = E-Phenylitaconyl-CoA (MNXM737234) + H2O (WATER)
Not balanced or not checked.
EC numbers: 4.2.1.-

The same reaction in each source database:
- BiGG PICH (Phenylitaconyl-CoA hydratase): (Hydroxymethylphenyl)succinyl-CoA = H2O H2O + E-Phenylitaconyl-CoA
